Organism: Homo sapiens
Source: UniProt tissue, tissue

Members (3):
1. ARSI, NHSL1, SIX5

Category: Fetal eyes